Possible Homo sapiens genes, matched automatically to the figure's text: ABCG2, ABL1, ABCB1, ACE, ACHE, AHR, ADAM17, AKR1A1, AKT1, APEX1, ALOX5, AR, ESRRB, APP, CFTR, CYP1A2, CXCR2, CXCR1, F2, FAP, ARG1, AXL, BACE1, BCL2L1, CALCA, C5AR1, CD38, CCR1, CASP9, CCR4, CHKA, CNR1, CNR2, CTNNB1, CSNK1A1, CTSB, CTSC, CTSD, CTSS, F3, HRH4, JUN, POLB, TLR4, TERT, TLR7, TLR8, TLR9, TNF, HIF1A, HRH1, HRH2, JAK1, JAK3, KDR, MAP2K1, MAP3K7, MAOA, MMP1, MAPK14, MMP7, MAPK10, MMP3, MMP9, MAPK1, MMP2, MAPK3, MMP13, P2RX7, PDCD4, OPRM1, MPO, PARP1, OPRK1, NOS2, NR3C1, NAMPT, NAAA, MTOR, OPRD1, PGR, PDE4A, PIK3CG, PIK3CD, PLAU, PNP, PTGES, PPARG, PRKCB, PTGER4, PTAFR, PTGER2, PRKCQ, PRKDC, PRKCA, PTK2, RELA, RAF1, RORC, TAAR1, ST6GAL1, SYK, TACR1, SRC, VCP, DAPK1, EDNRA, CYP3A4, DRD2, FLT3, FKBP1A, FCGR1A, GLO1, HSP90AA1, HTR4, HSP90B1, ERBB2, EGFR, GLUL, HDAC6, HCK, GPBAR1, ESR1, LCK, LGMN, LNPEP, SLC6A3, S1PR3, TP53, TSPO, TNFRSF1A, TTR, VEGFA, XDH
Possible Mus musculus genes, matched automatically to the figure's text: Abcg2, Abl1, Ace, Ache, Ahr, Adam17, Akr1a1, Akt1, Apex1, Alox5, Ar, Esrrb, App, Cftr, Cyp1a2, Cxcr2, Cxcr1, F2, Fap, Arg1, Axl, Bace1, Bcl2l1, Calca, C5ar1, Cd38, Ccr1, Casp9, Ccr4, Chka, Cnr1, Cnr2, Ctnnb1, Csnk1a1, Ctsb, Ctsc, Ctsd, Ctss, F3, Hrh4, Jun, Polb, Tlr4, Tert, Tlr7, Tlr8, Tlr9, Tnf, Hif1a, Hrh1, Hrh2, Jak1, Jak3, Kdr, Map2k1, Map3k7, Maoa, Mapk14, Mmp7, Mapk10, Mmp3, Mmp9, Mapk1, Mmp2, Mapk3, P2rx7, Pdcd4, Oprm1, Mpo, Parp1, Oprk1, Nos2, Nr3c1, Nampt, Naaa, Mtor, Oprd1, Pgr, Pde4a, Pik3cg, Pik3cd, Plau, Pnp, Ptges, Pparg, Prkcb, Ptger4, Ptafr, Ptger2, Prkcq, Prkdc, Prkca, Ptk2, Rela, Raf1, Rorc, Taar1, St6gal1, Syk, Tacr1, Src, Vcp, Dapk1, Ednra, Drd2, Flt3, Fkbp1a, Glo1, Hsp90aa1, Htr4, Hsp90b1, Erbb2, Egfr, Glul, Hdac6, Hck, Gpbar1, Esr1, Lck, Lgmn, Lnpep, Slc6a3, S1pr3, Tspo, Tnfrsf1a, Ttr, Vegfa, Xdh

Caption: The “Epimedium-Target-Pathway-Immunomodulation” Network. The network comprises 189 nodes and 632 edges, showing the complex interactions between the bioactive compounds of Epimedium, core targets, key signaling pathways, and Immunomodulation. Orange diamonds represent the drug (Epimedium), fuchsia diamonds represent the disease (immunomodulation), green ovals represent bioactive compounds, purple ovals represent signaling pathways, and blue rectangles represent core protein targets. The gray lines indicate the interconnections among these bioactive compounds
Paper: Exploring the Vaccine Adjuvant Effect and Mechanism of Epimedium Using Network Pharmacology, Molecular Docking, and Molecular Dynamics Simulations. Meng Tang, et al. Vaccines (Basel). 2026 May;14(5). PMC13211340, F4
Pathway figure: “Epimedium-Target-Pathway-Immunomodulation” Network
